PGF (placental growth factor)
Signalling relations curated in SPIKE. Organism: Homo sapiens.

- Interacts with: NRP2 (IP) [PMID 16189514]; FLT1 (Y2H) [PMID 17145710]; NRP1 (IP) [PMID 16189514]